Mir18 (MGI:MGI:2676844)
Organism: Mus musculus
Type: Gene Ontology causal activity model

Annotated activities:
- Mir18 acts causally upstream of or within positive regulation of gene expression (occurs in totipotent stem cell; input Snai1) [direct assay, mutant phenotype: PMID 23152446]
- Mir18 acts causally upstream of or within negative regulation of gene expression (occurs in totipotent stem cell; input Foxa2) [direct assay: PMID 23152446]
- Mir18 acts causally upstream of or within lung development [genetic interaction: PMID 18329372]
- Mir18 acts causally upstream of or within cellular response to estrogen stimulus [direct assay: PMID 18791161]
- Mir18 acts causally upstream of or within negative regulation of gene expression (occurs in totipotent stem cell; input Cldn6) [direct assay: PMID 23152446]
- Mir18 acts causally upstream of or within negative regulation of gene expression (occurs in totipotent stem cell; input Cer1) [direct assay: PMID 23152446]
- Mir18 acts causally upstream of or within negative regulation of gene expression (occurs in totipotent stem cell; input Sox17) [direct assay: PMID 23152446]
- Mir18 acts causally upstream of or within in utero embryonic development [genetic interaction: PMID 18329372]
- Mir18 acts causally upstream of or within B cell apoptotic process (occurs in precursor B cell) [genetic interaction: PMID 18329372]
- Mir18 acts causally upstream of or within response to bacterium [expression pattern: PMID 24205035]
- Mir18 acts causally upstream of or within positive regulation of gene expression (occurs in totipotent stem cell; input Kdr) [direct assay, mutant phenotype: PMID 23152446]
- Mir18 acts causally upstream of or within ventricular septum morphogenesis [genetic interaction: PMID 18329372]
- Mir18 acts causally upstream of or within spinal cord motor neuron differentiation [genetic interaction: PMID 21338882]
- Mir18 acts causally upstream of or within negative regulation of apoptotic process [genetic interaction: PMID 18329372]
- Mir18 acts causally upstream of or within cellular response to leukemia inhibitory factor [expression pattern: PMID 20439489]
- Mir18 acts causally upstream of or within positive regulation of gene expression (occurs in totipotent stem cell; input Cdh11) [direct assay: PMID 23152446]
- Mir18 acts causally upstream of or within positive regulation of gene expression (occurs in totipotent stem cell; input Mesp1) [direct assay, mutant phenotype: PMID 23152446]
- Mir18 acts causally upstream of or within pre-B cell differentiation (results in acquisition of features of precursor B cell) [genetic interaction: PMID 18329372]
Other statements:
- Mir18 (located in axon) [direct assay: PMID 17656374]